# MINDY4
Organism: Homo sapiens
Identifier: Q4G0A6
Protein name: Probable ubiquitin carboxyl-terminal hydrolase MINDY-4

Regulation collected from pathway and interaction resources:
1. AR (Androgen receptor) regulates transcription of MINDY4 [HTRIdb; PMID 20610535]

Intercellular roles and location: intracellular